Pathway: S-adenosyl-L-methionine biosynthesis
Organism: Bordetella petrii (strain ATCC BAA-461 / DSM 12804 / CCUG 43448 / CIP 107267 / Se-1111R)

Class: Amino-acid biosynthesis

Sub-pathway: S-adenosyl-L-methionine from L-methionine
Step 1 of 1: S-adenosylmethionine synthase, gene metK (Bpet4781), UniProt A9IH21, EC 2.5.1.6
  L-methionine + ATP + H2O = S-adenosyl-L-methionine + phosphate + diphosphate [RHEA:21080]
  Cofactors: Mg(2+), K(+)
  Location: Cytoplasm
  Function: Catalyzes the formation of S-adenosylmethionine (AdoMet) from methionine and ATP. The overall synthetic reaction is composed of two sequential steps, AdoMet formation and the subsequent tripolyphosphate hydrolysis which occurs prior to release of AdoMet from the enzyme.
  Evidence for the pathway: by sequence model
